Relations of Homo sapiens DECR2 in Recon X, through Pathway Commons
Pathway Commons derived these pairs by rule from the database's reactions. Any PMIDs belong to those reactions, and may not test the pair.

DECR2 catalyses a step that follows the step catalysed by ACAA1 [PMID 12054595]; ACOX1 [PMID 7775433, 10407780, 11514237, 12054595, 17458872, 18536048]; ACOX2 [PMID 7775433, 10407780, 12054595]; ACOX3 [PMID 7775433, 10407780, 12054595]; ECH1 [PMID 7775433, 10407780]; ECI2 [PMID 7775433, 10407780, 12054595]; TUBA8 [PMID 7775433, 10407780, 12054595].
DECR2 catalyses a step that precedes the step catalysed by ECH1 [PMID 7775433, 10407780]; ECI2 [PMID 2303409, 7775433, 10407780, 10419495, 11514237, 12054595]; TUBA8 [PMID 2303409, 7775433, 10407780, 10419495, 11514237, 12054595].